AgeMTPT, Bifunctional prenyltransferase/methyltransferase (MITE MITE0000224; uniprot UPI000261A9F7, genpept CCH92966.1)

Organism: Microcystis aeruginosa PCC 9432
Cluster: aeruginosamide B, aeruginosamide C (MIBiG BGC0000483)
Prenylation and methyl-esterification at free N- and C-termini of linear peptides. Protein is annotated as AgeF1 in the original publication.

Reaction 1: methylation, prenylation. Prenylation and Methyl esterification at free N- and C-termini of linear peptides
  N[C@@H](Cc1ccccc1)C(=O)N[C@@H](Cc1ccccc1)C(=O)N1CCC[C@H]1C1=N[C@H](C(=O)O)CS1 => C=CC(C)(C)N[C@@H](Cc1ccccc1)C(=O)N[C@@H](Cc1ccccc1)C(=O)N1CCC[C@H]1C1=N[C@H](C(=O)OC)CS1 (Prenylation and Methyl esterification at free N- and C-termini of minimal substrate from the biosynthesis of aeruginosamide B) [intermediate]
  reaction SMARTS: [#7:1]/[#6@:2](-[#6:10](-[#7:12]/[#6@:13](-[#6:21](-[#7:23]1-[#6@:27](\[#6:28]2-[#16:35]-[#6:31]-[#6@@:30](-[#6:32](-[#8:34])=[#8:33])/[#7:29]=2)-[#6:26]-[#6:25]-[#6:24]-1)=[#8:22])-[#6:14]-[#6:15]1:[#6:20]:[#6:19]:[#6:18]:[#6:17]:[#6:16]:1)=[#8:11])-[#6:3]-[#6:4]1:[#6:9]:[#6:8]:[#6:7]:[#6:6]:[#6:5]:1>>[#7:1](-[#6:4](-[#6:5]=[#6:6])(-[#6:9])-[#6:3])/[#6@:2](-[#6:10](-[#7:12]/[#6@:13](-[#6:21](-[#7:23]1-[#6@:27](\[#6:28]2-[#16:35]-[#6:31]-[#6@@:30](-[#6:32](-[#8:34]-[#6])=[#8:33])/[#7:29]=2)-[#6:26]-[#6:25]-[#6:24]-1)=[#8:22])-[#6:14]-[#6:15]1:[#6:20]:[#6:19]:[#6:18]:[#6:17]:[#6:16]:1)=[#8:11])-[#6:3]-[#6:4]1:[#6:5]:[#6:6]:[#6:7]:[#6:8]:[#6:9]:1
  evidence: Inference from genomic data and chemical structure, In vitro assay; doi:10.1021/jacs.6b12872

References: doi:10.1016/j.chembiol.2013.06.015, doi:10.1021/jacs.6b12872